# SCGB3A1
Organism: Homo sapiens
Identifier: Q96QR1
Protein name: Secretoglobin family 3A member 1

Regulation collected from pathway and interaction resources:
1. STAT1 (Signal transducer and activator of transcription 1-alpha/beta) represses transcription of SCGB3A1 [ExTRI, NTNU.Curated; PMID 16237061, 19135978]
2. Small molecules without a cited paper, each acts on SCGB3A1: 10113978 [CancerDrugsDB]

Intercellular roles and location: ecm, ligand, ligand regulator, secreted